# Il36g
Organism: Mus musculus
Protein name: Interleukin-36 gamma

Receptors in cell-cell communication lists:
1. Il1rap (Interleukin-1 receptor accessory protein): listed by ConnectomeDB2025; PMID 14734551
2. Il1rl2 (Interleukin-1 receptor-like 2): listed by ConnectomeDB2025; PMID 11466363, 14734551, 29180446
3. Il1rl2+Il1rap: listed by CellChatDB v2; IL1 signalling; secreted signaling; KEGG: mmu04060